D-Threonate
KEGG compound C21649
Also called: (2S,3R)-2,3,4-Trihydroxybutanoate

Properties
* Formula: C4H8O5
* Exact mass: 136.0372
* Mol weight: 136.10

Reactions
* ATP + D-Threonate <=> ADP + 4-Phospho-D-threonate (R11784, EC 2.7.1.219)

Cross-references
* PubChem: 350078226
* PDB-CCD: THE[PDBj]
